Procyclidine Drug Metabolism (SMP0130785, PW132453)

Organism: Homo sapiens
Category: Metabolite Pathway / Metabolic

Description:
Procyclidine is a drug that is not metabolized by the human body as determined by current research and biotransformer analysis. Procyclidine passes through the liver and is then excreted from the body mainly through the kidney.

Proteins:
Solute carrier organic anion transporter family member 1B1 (SLCO1B1, Q9Y6L6)

Compounds and other labels in the diagram:
Liver; Procyclidine

References:
PMID 29126136, PMID 10358072, PMID 10601278, PMID 10644574